Utp23 (MGI:MGI:1925831)
Organism: Mus musculus
Type: Gene Ontology causal activity model

Annotated activities:
- Utp23 acts causally upstream of or within endonucleolytic cleavage in 5'-ETS of tricistronic rRNA transcript (SSU-rRNA, 5.8S rRNA, LSU-rRNA) [mutant phenotype: PMID 25190460]